glutathione-peroxide redox reactions

Organism: Arabidopsis thaliana
Source: AraCyc 15.0

Identifier: PWY-4081
Pathway class: Reductant Biosynthesis
Linked pathways: glutathione disulfide -> sulfate reduction II (assimilatory); glutathione -> γ-glutamyl cycle -> glutathione biosynthesis
Evidence: experimental
References: PMID 11867229, 14617062, 17096689, 9511228

Summary:
General background: Within their life cycle plants are constantly confronted with the production of reactive oxygen species (ROS) generated in several metabolic processes such as photosynthesis and respiration. Plants have developed a sophisticated defense system including non-enzymatic and highly efficient enzymatic mechanisms to be protected from oxidative damage [PMID 11867229]. Thiols such as the main thiol and reductant in plants glutathione are involved in the detoxification of ROS and related stress factors maintaining the redox balance of the cell (see γ-Glutamyl Cycles).

About the pathway: This pathway shows the reduction of various molecules such as peroxides, or protein-disulfides that are formed from two molecules of glutathione (GSH) and are condensed into the oxidized form of glutathione disulfide (GSSG). The Arabidopsis genome contains a small group of 8 genes encoding for glutathione peroxidases (GLX1-8) which have been shown to be expressed in various cell compartments [PMID 14617062] [PMID 17096689]. Amongst those GLX6 has been demonstrated to catalyze the reduction of hydroperoxides of phospholipids, hence acting as a phospholipid hydroperoxide glutathione peroxidase (PHGPX) (EC 1.11.1.12) in both mitochondria and cytosol [PMID 9511228] [PMID 14617062]. The exact molecular function of most of the remaining glutathione peroxidases remain to be experimentally verified, but it has been suggested that those isoenzymes may function to detoxify hydrogen peroxide using thioredoxin instead of glutathione [PMID 17096689].

The back reaction from GSSG to GSH is catalyzed by glutathione reductase. The gene encoding this enzyme has been identified and characterized in Arabidopsis thaliana. Genomic southern analysis indicates that GR exists as a single copy gene in Arabidopsis thaliana.

Steps:
1. hydrogen peroxide + 2 glutathione => glutathione disulfide + 2 H2O (EC 1.11.1.9; GLUTATHIONE-PEROXIDASE-RXN)
   enzyme: glutathione peroxidase, encoded by AT1G63460.1, AT3G63080.1, AT2G43350.1, AT2G48150.1, AT2G30870.1; evidence: computational
   enzyme: glutathione peroxidase, encoded by GSTF9 (AT2G30860.1); evidence: experimental, PMID 16538523
   follows step 3
2. 2 glutathione + a hydroperoxy-fatty-acyl-[lipid] => glutathione disulfide + a hydroxy-fatty-acyl-[lipid] + H2O (EC 1.11.1.12; 1.11.1.12-RXN)
   enzyme: phospholipid-hydroperoxide glutathione peroxidase, encoded by AT2G25080.1, AT2G31570.1, AT4G31870.1; evidence: computational
   enzyme: phospholipid-hydroperoxide glutathione peroxidase, encoded by GPX6 (AT4G11600.1); located in cytosol, mitochondrion; evidence: experimental, PMID 9511228, 14617062
   follows step 3
3. glutathione disulfide + NADPH + H+ => 2 glutathione + NADP+ (EC 1.8.1.7; GLUTATHIONE-REDUCT-NADPH-RXN)
   enzyme: glutathione-disulfide reductase, encoded by GR2 (AT3G54660.1); Km glutathione disulfide 44 µM, NADPH 5 µM; evidence: experimental
   enzyme: glutathione-disulfide reductase, encoded by AT3G24170.1, AT3G21460.1, AT2G47870.1; evidence: computational
   follows step 1

Genes (14): GPX8, GSTF9, GPX5, GPX3, GPX4, GSTF10, GPX1, GPX2, GPX7, GPX6, GR, GR1, AT3G21460, AT2G47870
